Tetrahydrofolate interconversion in Chlorobaculum tepidum (strain ATCC 49652 / DSM 12025 / NBRC 103806 / TLS) (Chlorobium tepidum)

Class: One-carbon metabolism

Member: Serine hydroxymethyltransferase, gene glyA (CT1590), UniProt Q8KC36, EC 2.1.2.1
  (6R)-5,10-methylene-5,6,7,8-tetrahydrofolate + glycine + H2O = (6S)-5,6,7,8-tetrahydrofolate + L-serine [RHEA:15481]
  Cofactors: pyridoxal 5'-phosphate
  Location: Cytoplasm
  Function: Catalyzes the reversible interconversion of serine and glycine with tetrahydrofolate (THF) serving as the one-carbon carrier. This reaction serves as the major source of one-carbon groups required for the biosynthesis of purines, thymidylate, methionine, and other important biomolecules. Also exhibits THF-independent aldolase activity toward beta-hydroxyamino acids, producing glycine and aldehydes, via a retro-aldol mechanism.
  Evidence for the pathway: by sequence model
